MNXR182342: limonene,NAD(P)H:oxygen oxidoreductase

Reaction: (4S)-limonene (MNXM1372148) + H(+) (MNXM1) + O2 (MNXM735438) + NADPH (MNXM738702) = (-)-(1S,4S)-limonene-1,2- epoxide (MNXM169464) + NADP(+) (MNXM5) + H2O (WATER)
Mass and charge balanced.
Compounds:
- (4S)-limonene (MNXM1372148; chebi:15383), C10H16, charge 0, SMILES C=C(C)[C@@H]1CC=C(C)CC1
- H(+) (MNXM1; mnx:PROTON), H, charge 1, SMILES [H+]
- O2 (MNXM735438; chebi:15379), O2, charge 0, SMILES O=O
- NADPH (MNXM738702; chebi:57783), C21H26N7O17P3, charge -4, SMILES NC(=O)C1=CN([C@@H]2O[C@H](COP(=O)([O-])OP(=O)([O-])OC[C@H]3O[C@@H](N4C=NC5=C4N=CN=C5N)[C@H](OP(=O)([O-])[O-])[C@@H]3O)[C@@H](O)[C@H]2O)C=CC1
- (-)-(1S,4S)-limonene-1,2- epoxide (MNXM169464; metacycM:CPD-10141), C10H16O, charge 0, SMILES C=C(C)[C@H]1CC[C@]2(C)O[C@@H]2C1
- NADP(+) (MNXM5; chebi:58349), C21H25N7O17P3, charge -3, SMILES NC(=O)C1=CC=C[N+]([C@@H]2O[C@H](COP(=O)([O-])OP(=O)([O-])OC[C@H]3O[C@@H](N4C=NC5=C4N=CN=C5N)[C@H](OP(=O)([O-])[O-])[C@@H]3O)[C@@H](O)[C@H]2O)=C1
- H2O (WATER; mnx:WATER), H2O, charge 0, SMILES [H]O[H]
EC numbers: 1.14.13.107 (limonene 1,2-monooxygenase)

The same reaction in each source database:
- ModelSEED rxn37416 (limonene,NAD(P)H:oxygen oxidoreductase; RXN-9409.c.metaexp.CPD-10141_NADP_NADPH; limonene 1,2-monooxygenase): NADPH + O2 + H+ + Limonene = H2O + NADP + (-)-(1S,4S)-limonene-1,2- epoxide
